EC 3.2.1.B36: maltose-forming alpha-amylase (BRENDA)
Reaction: An exo-type maltose-forming alpha-amylase alpha-1,4- and alpha-1,6-glucan hydrolytic activity. It acts on the non-reducing end of the substrate and requires at least a G2 unit at its working site
Class: Hydrolases > Glycosylases > Glycosidases, i.e. enzymes that hydrolyse O- and S-glycosyl compounds
Synonyms: maltose-forming alpha-amylase, PSMA, Py04_0872, Pyrococcus ST04 alpha-amylase, TCMA
MetaCyc pathways: glycogen degradation I; starch degradation IV

Jung, J.H.; Seo, D.H.; Holden, J.F.; Park, C.S. Maltose-forming alpha-amylase from the hyperthermophilic archaeon Pyrococcus sp. ST04 (2014), Appl. Microbiol. Biotechnol., 98, 2121-2131.
Organisms: Pyrococcus sp., Pyrococcus sp. ST04
Protein: I3RE04 [Pyrococcus sp., Pyrococcus sp. ST04]
Substrates and products: 4-nitrophenyl alpha-D-maltohexaoside + H2O -> 4-nitrophenyl alpha-D-maltotetraoside + maltose (at an early stage of the reaction only maltose and 4-nitrophenol alpha-D-maltotetraoside, but not maltotetraose are observed. Even as the reaction proceeded, maltotetraose does not appear at all) [Pyrococcus sp.]; 6-O-maltosyl-beta-cyclodextrin + H2O -> maltose + beta-cyclodextrin [Pyrococcus sp.]; 6-O-maltotetraosyl-beta-cyclodextrin + H2O -> 2 maltose + beta-cyclodextrin (no formation of matotetraose) [Pyrococcus sp.]; maltopentaose + H2O -> 2 maltose + D-glucose [Pyrococcus sp.]; maltotetraose + H2O -> 2 maltose [Pyrococcus sp.]; maltotriose + H2O -> maltose + D-glucose [Pyrococcus sp.]; exo-type maltose-forming alpha-amylase acting on the non-reducing end of the substrates and requires at least a maltose unit at its working sites of substrates. When the length of the branch is longer than G2 in the substrate, the enzyme primarily attacks alpha-1,4-glycosidic linkages in the long branch and cleaves off maltose unit until it reaches the final G2, and then it performs a debranching reaction by acting on alpha-1,6-glycosidic bonds at branching points. 6-O-glucosyl-beta-cyclodextrin and beta-cyclodextrin are resistant to hydrolysis [Pyrococcus sp.]
Inhibitors (-): Cd2+ [Pyrococcus sp.]; Cu2+ [Pyrococcus sp.]
KM: 0.3 mM for 6-O-maltotetraosyl-beta-cyclodextrin (pH 5.0, 90°C) [Pyrococcus sp.]; 8.4 mM for maltotriose (pH 5.0, 90°C) [Pyrococcus sp.]; 18.8 mM for maltotetraose (pH 5.0, 90°C) [Pyrococcus sp.]; 21.2 mM for maltopentaose (pH 5.0, 90°C) [Pyrococcus sp.]
kcat: 0.0017 s-1 for maltopentaose (pH 5.0, 90°C) [Pyrococcus sp.]; 0.0033 s-1 for maltotetraose (pH 5.0, 90°C) [Pyrococcus sp.]; 6.35 s-1 for maltotriose (pH 5.0, 90°C) [Pyrococcus sp.]; 25.75 s-1 for 6-O-maltotetraosyl-beta-cyclodextrin (pH 5.0, 90°C) [Pyrococcus sp.]
kcat/KM: 0.000078 mM-1 s-1 for maltopentaose (pH 5.0, 90°C) [Pyrococcus sp.]; 0.00018 mM-1 s-1 for maltotetraose (pH 5.0, 90°C) [Pyrococcus sp.]; 0.76 mM-1 s-1 for maltotriose (pH 5.0, 90°C) [Pyrococcus sp.]; 85.8 mM-1 s-1 for 6-O-maltotetraosyl-beta-cyclodextrin (pH 5.0, 90°C) [Pyrococcus sp.]
Subunits: homotetramer (4 * 70000, SDS-PAGE) [Pyrococcus sp.]
Molecular weight: 70000 Da (4 * 70000, SDS-PAGE) [Pyrococcus sp.]; 260000 Da (gel filtration) [Pyrococcus sp.]
pH optimum: 5 [Pyrococcus sp.]
pH range: 4-6 (pH 4.0: less than 10% of maximal activity, pH 6.0: about 40% of maximal activity) [Pyrococcus sp.]
Temperature optimum: 90 °C (assay at) [Pyrococcus sp.]; 90-95 °C [Pyrococcus sp.]
Temperature range: 70 °C (about 55% of maximal activity) [Pyrococcus sp.]
Thermal stability: 75 °C (half-life: 254 min) [Pyrococcus sp.]; 85 °C (half-life: 72 min) [Pyrococcus sp.]
Names used: PSMA [Pyrococcus sp.]; Py04_0872 (locus name) [Pyrococcus sp.]

Jeon, E.J.; Jung, J.H.; Seo, D.H.; Jung, D.H.; Holden, J.F.; Park, C.S. Bioinformatic and biochemical analysis of a novel maltose-forming alpha-amylase of the GH57 family in the hyperthermophilic archaeon Thermococcus sp. CL1 (2014), Enzyme Microb. Technol., 60, 9-15.
Organisms: Thermococcus sp., Thermococcus sp. CL1
Protein: CL1_0868 (I3ZTN9) [Thermococcus sp., Thermococcus sp. CL1]
Substrates and products: 6-O-maltosyl-beta-cyclodextrin + H2O -> maltose + beta-cyclodextrin (the enzyme displays dual hydrolysis activity toward alpha-1,4- and alpha-1,6-glycosidic linkages, the catalytic efficiency of 6-O-maltosyl-beta-cyclodextrin is 16fold higher than that of maltotriose. Compared to the kcat/Km value toward maltotriose, the values for longer substrates such as maltotetraose and maltopentaose are negligible) [Thermococcus sp.]; 6-O-maltotetraosyl-beta-cyclodextrin + H2O -> 2 maltose + beta-cyclodextrin [Thermococcus sp.]; amylopectin + H2O -> maltose + ? (the enzyme only released maltose from polymers such as soluble starch, amylopectin, and glycogen, while maltose is rarely detected from reaction with amylose and pullulan) [Thermococcus sp.]; glycogen + H2O -> maltose + ? (the enzyme only released maltose from polymers such as soluble starch, amylopectin, and glycogen, while maltose is rarely detected from reaction with amylose and pullulan) [Thermococcus sp.]; maltopentaose + H2O -> 2 maltose + D-glucose (the enzyme displays dual hydrolysis activity toward alpha-1,4- and alpha-1,6-glycosidic linkages, the catalytic efficiency of 6-O-maltosyl-beta-cyclodextrin is 16fold higher than that of maltotriose. Compared to the kcat/Km value toward maltotriose, the values for longer substrates such as maltotetraose and maltopentaose are negligible) [Thermococcus sp.]; maltotetraose + H2O -> 2 maltose (the enzyme displays dual hydrolysis activity toward alpha-1,4- and alpha-1,6-glycosidic linkages, the catalytic efficiency of 6-O-maltosyl-beta-cyclodextrin is 16fold higher than that of maltotriose. Compared to the kcat/Km value toward maltotriose, the values for longer substrates such as maltotetraose and maltopentaose are negligible) [Thermococcus sp.]; maltotriose + H2O -> maltose + D-glucose (the enzyme displays dual hydrolysis activity toward alpha-1,4- and alpha-1,6-glycosidic linkages, the catalytic efficiency of 6-O-maltosyl-beta-cyclodextrin is 16fold higher than that of maltotriose. Compared to the kcat/Km value toward maltotriose, the values for longer substrates such as maltotetraose and maltopentaose are negligible) [Thermococcus sp.]; soluble starch + H2O -> maltose + ? (the enzyme only released maltose from polymers such as soluble starch, amylopectin, and glycogen, while maltose is rarely detected from reaction with amylose and pullulan) [Thermococcus sp.]
KM: 0.7 mM for 6-O-maltotetraosyl-beta-cyclodextrin (pH 6.0, 98°C) [Thermococcus sp.]; 4.25 mM for maltotriose (pH 5.0, 85°C) [Thermococcus sp.]; 16.2 mM for maltopentaose (pH 5.0, 85°C) [Thermococcus sp.]; 18.2 mM for maltotetraose (pH 5.0, 85°C) [Thermococcus sp.]
kcat: 3.85 s-1 for maltopentaose (pH 5.0, 85°C) [Thermococcus sp.]; 3.95 s-1 for maltotetraose (pH 5.0, 85°C) [Thermococcus sp.]; 11.45 s-1 for maltotriose (pH 5.0, 85°C) [Thermococcus sp.]; 30.1 s-1 for 6-O-maltotetraosyl-beta-cyclodextrin (pH 6.0, 98°C) [Thermococcus sp.]
kcat/KM: 0.22 mM-1 s-1 for maltotetraose (pH 5.0, 85°C) [Thermococcus sp.]; 0.24 mM-1 s-1 for maltopentaose (pH 5.0, 85°C) [Thermococcus sp.]; 2.7 mM-1 s-1 for maltotriose (pH 5.0, 85°C) [Thermococcus sp.]; 42.8 mM-1 s-1 for 6-O-maltotetraosyl-beta-cyclodextrin (pH 6.0, 98°C) [Thermococcus sp.]
Localisation: intracellular [Thermococcus sp.]
Subunits: monomer (1 * 70000, SDS-PAGE) [Thermococcus sp.]
Molecular weight: 67120 Da [Thermococcus sp.]; 70000 Da (1 * 70000, SDS-PAGE) [Thermococcus sp.]
pH optimum: 5 (alpha-1,4-glycosidic linkage hydrolysis) [Thermococcus sp.]; 6 (alpha-1,6-glycosidic linkage hydrolysis) [Thermococcus sp.]
pH range: 4-6 (pH 4.0: about 85% of maximal activity, pH 6.0: about 60% of maximal activity, alpha-1,4-glycosidic linkage hydrolysis of maltotriose) [Thermococcus sp.]; 4-8 (pH 4.0: about 50% of maximal activity, pH 8.0: about 70% of maximal activity, alpha-1,6-glycosidic linkage hydrolysis of 6-O-maltotetraosyl-beta-cyclodextrin) [Thermococcus sp.]
Temperature optimum: 85 °C (alpha-1,4-glycosidic linkage hydrolysis) [Thermococcus sp.]; 98 °C (alpha-1,6-glycosidic linkage hydrolysis) [Thermococcus sp.]
Temperature range: 60-95 °C (60°C; about 50% of maximal activity, 60°C: about 60% of maximal activity, alpha-1,4-glycosidic linkage hydrolysis of maltotriose) [Thermococcus sp.]; 80-98 °C (activity at 80°C is about 50% compared to the activity at 98°C, alpha-1,6-glycosidic linkage hydrolysis of 6-O-maltotetraosyl-beta-cyclodextrin) [Thermococcus sp.]
Thermal stability: 67 °C (melting temperature at pH 4.0) [Thermococcus sp.]; 85 °C (the half-life is 69 min, 225 min, and 255 min at pH 5.0, pH 6.0, and pH 7.0) [Thermococcus sp.]; 91 °C (melting temperature at pH 5.0) [Thermococcus sp.]; 105 °C (melting temperature at pH 6.0) [Thermococcus sp.]
Cloning: expressed the gene in Escherichia coli [Thermococcus sp.]
Names used: TCMA [Thermococcus sp.]

Park, K.H.; Jung, J.H.; Park, S.G.; Lee, M.E.; Holden, J.F.; Park, C.S.; Woo, E.J. Structural features underlying the selective cleavage of a novel exo-type maltose-forming amylase from Pyrococcus sp. ST04 (2014), Acta Crystallogr. Sect. D, 70, 1659-1668.
Organisms: Pyrococcus sp., Pyrococcus sp. ST04
Protein: I3RE04 [Pyrococcus sp., Pyrococcus sp. ST04]
Substrates and products: the enzyme hydrolyzes both alpha-1,4-glucosidic and alpha-1,6-glucosidic linkages of substrates, recognizing only maltose units, in an exo-type manner. Substrate specificity and binding, docking modelling, overview [Pyrococcus sp., Pyrococcus sp. ST04]
Metals and ions: no metal ions [Pyrococcus sp.]
Function: evolution (the enzyme belongs to the glycoside hydrolase family 57, GH57) [Pyrococcus sp.]; the enzyme structure shows a tight ring-shaped tetramer with monomers composed of two domains: an N-domain (amino acids 1-341) with a typical GH57 family (beta/alpha)7-barrel fold and a C-domain (amino acids 342-597) composed of alpha-helical bundles. The catalytic residues are Glu153 and Asp253 at the domain interface [Pyrococcus sp.]
Variants: D253N (site-directed mutagenesis, the mutant shows reduced alpha-1,4- and alpha1,6-hydrolytic activity compared to the wild-type enzyme) [Pyrococcus sp.]; E153Q (site-directed mutagenesis, the mutant shows reduced alpha-1,4- and alpha1,6-hydrolytic activity compared to the wild-type enzyme) [Pyrococcus sp.]; E580Q (site-directed mutagenesis, the mutant shows reduced alpha-1,4- and alpha1,6-hydrolytic activity compared to the wild-type enzyme) [Pyrococcus sp.]; F218A (site-directed mutagenesis, the mutant exhibits 3.5fold icreased alpha-1,4-glucosidic bond hydrolysis compared to the wild-type enzyme) [Pyrococcus sp.]; F452A (site-directed mutagenesis, the mutant shows reduced alpha-1,4- and alpha1,6-hydrolytic activity compared to the wild-type enzyme) [Pyrococcus sp.]; W453A (site-directed mutagenesis, the mutant shows reduced alpha-1,4- and alpha1,6-hydrolytic activity compared to the wild-type enzyme) [Pyrococcus sp.]
Subunits: dimer (2 * 70191, recombinant enzyme, SDS-PAGE, in the dimeric structure, extensive interactions including Asn185-Gly327, Glu224-Lys241 and Gly327-Asn185 hydrogen bonds and a Glu224-Lys241 salt bridge between two (beta/alpha)7-barrels of the N-domains comprise the dimer associations) [Pyrococcus sp.]; the enzyme structure shows a tight ring-shaped tetramer with monomers composed of two domains: an N-domain (amino acids 1-341) with a typical GH57 family (beta/alpha)7-barrel fold and a C-domain (amino acids 342-597) composed of alpha-helical bundles, two domains assemble to form a groove in the active site [Pyrococcus sp.]
Molecular weight: 70191 Da (2 * 70191, recombinant enzyme, SDS-PAGE, in the dimeric structure, extensive interactions including Asn185-Gly327, Glu224-Lys241 and Gly327-Asn185 hydrogen bonds and a Glu224-Lys241 salt bridge between two (beta/alpha)7-barrels of the N-domains comprise the dimer associations) [Pyrococcus sp.]; 260000 Da (recombinant enzyme, gel filtration) [Pyrococcus sp.]
Crystal structure: purified recombinant selenomethionine-labeled wild-type enzyme, sitting drop vapour diffusion method, mixing of 0.001 ml of 15 mg/ml protein solution with 0.001 ml of reservoir solution consisting of 1.0 M ammonium citrate dibasic, 0.8 M sodium acetate trihydrate pH 4.6, 18°C, X-ray diffraction structure determination and analysis at 1..8 A resolution [Pyrococcus sp.]
Cloning: recombinant expression of selenomethionine-labeled wild-type and mutant enzymes in Escherichia coli strain BL21-CodonPlus(DE3)-RP [Pyrococcus sp.]
Purification: recombinant wild-type and mutant enzymes from Escherichia coli strain BL21-CodonPlus(DE3)-RP [Pyrococcus sp.]
Names used: maltose-forming alpha-amylase [Pyrococcus sp.]; PSMA [Pyrococcus sp.]